Text mining of the figure suggests these Homo sapiens genes: WNT5A, VANGL2, PTK7, DVL1

Caption: A: Drosophila PCP pathway, showing the core PCP complexes of Fz–Dsh–Dgo and Stbm–Pk. Fmi is likely to be associated with both complexes. B: Vertebrate PCP pathway, showing additional components (PTK7 and Scribble) in PCP regulation in mice. The proposed interactions among the vertebrate PCP components are based on available data (see text). The association of Scrb1 with mCelsr1 is based on the ubiquitous localization of Scrb1 to apical cell membranes in the organ of Corti. The role of mouse Ankrd6, Pk and Dvl3 in PCP has not been demonstrated, and the role of Wnts in establishing epithelial PCP has yet to be tested.
Paper: Planar cell polarity signaling in vertebrates. Chonnettia Jones, et al. Bioessays. ;29(2):120-132. PMC4158832, F4
Pathway figure: Planar cell polarity signaling in vertebrates
